EC 4.2.1.170: 2-(omega-methylthio)alkylmalate dehydratase (BRENDA)
Reaction: a 2-[(omega-methylthio)alkyl]malate = a 2-[(omega-methylthio)alkyl]maleate + H2O
Class: Lyases > Carbon-oxygen lyases > Hydro-lyases
Synonyms: IPMI, isopropylmalate dehydratase, isopropylmalate isomerase
MetaCyc pathways: L-homomethionine biosynthesis; aliphatic glucosinolate biosynthesis, side chain elongation cycle
KEGG pathways: Biosynthesis of secondary metabolites; Glucosinolate biosynthesis

Protein in Arabidopsis thaliana: IIL1 (Q94AR8), SSU3 (Q9LYT7), SSU1 (Q9ZW85) (IIL1 (Q94AR8), SSU3 (Q9LYT7): large subunit and small subunit 2; IIL1 (Q94AR8), SSU1 (Q9ZW85): large subunit and small subunit 3) [Knill 2009]
Natural substrates and products in Arabidopsis thaliana: 2-(2-methylthio)ethylmalate -> 2-(2-methylthio)ethylmaleate + H2O [Knill 2009]; 2-(3-methylthio)propylmalate -> 3-(3-methylthio)propylmaleate + H2O [Knill 2009]; the enzyme catalyzes a two-step reaction via a dehydration of 2-(2-methylthio)ethylmalate and a hydration resulting in an isomerization at position 2/3 to form 3-(2-methylthio)ethylmalate [Knill 2009]
Substrates and products in Arabidopsis thaliana: NMR and mass spectrometric compound determination and analysis, overview [Knill 2009]
Function in Arabidopsis thaliana: malfunction (isopropylmalate isomerase (IPMI) large subunit mutants reveal accumulation of intermediates of both Leu biosynthesis and Met chain elongation, and an altered composition of aliphatic glucosinolates demonstrating the function of this gene in both pathways In contrast, the small subunits appear to be specialized to either Leu biosynthesis, EC 4.2.1.133, or Met chain elongation, EC 4.2.1.170, metabolic profiling, overview) [Knill 2009]; metabolism (the enzyme is involved in methine elongation and in glucosinolate core biosynthesis and side-chain modification. IPMI small subunits are imported into the chloroplast, the localization of the Met chain elongation pathway in these organelles. The large IPMI subunit is involved in both Leu and glucosinolate metabolism, while the small subunits appear to be specific for each pathway. The small subunits IPMI SSU2 and IPMI SSU3 function in Met chain elongation) [Knill 2009]
Localisation in Arabidopsis thaliana: chloroplast [Knill 2009]
Source tissue in Arabidopsis thaliana: leaf [Knill 2009]; seed [Knill 2009]
Names used in Arabidopsis thaliana: IPMI [Knill 2009]; isopropylmalate dehydratase [Knill 2009]; isopropylmalate isomerase [Knill 2009]

Protein in Arabidopsis thaliana Col-0: IIL1 (Q94AR8), SSU3 (Q9LYT7), SSU1 (Q9ZW85) (IIL1 (Q94AR8), SSU3 (Q9LYT7): large subunit and small subunit 2; IIL1 (Q94AR8), SSU1 (Q9ZW85): large subunit and small subunit 3) [Knill 2009]
Natural substrates and products in Arabidopsis thaliana Col-0: 2-(2-methylthio)ethylmalate -> 2-(2-methylthio)ethylmaleate + H2O [Knill 2009]; 2-(3-methylthio)propylmalate -> 3-(3-methylthio)propylmaleate + H2O [Knill 2009]; the enzyme catalyzes a two-step reaction via a dehydration of 2-(2-methylthio)ethylmalate and a hydration resulting in an isomerization at position 2/3 to form 3-(2-methylthio)ethylmalate [Knill 2009]
Substrates and products in Arabidopsis thaliana Col-0: NMR and mass spectrometric compound determination and analysis, overview [Knill 2009]

References:
[Knill 2009] Knill, T.; Reichelt, M.; Paetz, C.; Gershenzon, J.; Binder, S. Arabidopsis thaliana encodes a bacterial-type heterodimeric isopropylmalate isomerase involved in both Leu biosynthesis and the Met chain elongation pathway of glucosinolate formation (2009), Plant Mol. Biol., 71, 227-239.